# Hydroxylation
Organism: Homo sapiens
Source: UniProt keyword, keyword

Members (166):
- ADIPOQ, ADRB2, AGO2, AHCY, ALAS1, ALDOA, ALKBH3, AMBN, ANK1, ANKS3, ANKS6, ARRB2, ASB4, ATF4, C1QA, C1QB, C1QC, C1QTNF9, C1R, C1S, CALR, CELSR1, CELSR2, CELSR3, CEP192, COL10A1, COL11A1, COL11A2, COL12A1, COL14A1, COL15A1, COL16A1, COL17A1, COL18A1, COL19A1, COL1A1, COL1A2, COL25A1, COL26A1, COL2A1, COL3A1, COL4A1, COL4A2, COL4A3, COL4A4, COL4A5, COL4A6, COL5A1, COL5A2, COL5A3
- COL6A1, COL6A2, COL6A3, COL6A5, COL6A6, COL7A1, COL8A1, COL8A2, COL9A1, COL9A2, COL9A3, CRTAP, DBI, DRG1, DRG2, EGFR, ELN, ENO1, ENO2, EPAS1, ERFE, ETF1, F10, F7, F9, FCN2, FCN3, FDPS, FGA, G6PD, GLUD1, GPI, H1-1, H1-2, H1-3, H1-4, H1-5, H2AC1, H2AC12, H2AC14, H2AC15, H2AC18, H2AC20, H2AC21, H2AC25, H2AC4, H2AC6, H2AC7, H2BC11, H2BC12
- H2BC12L, H2BC13, H2BC14, H2BC15, H2BC17, H2BC18, H2BC19P, H2BC20P, H2BC21, H2BC26, H2BC3, H2BC5, H2BC7, H2BC9, H2BK1, H3-3A, H3-4, H3-5, H3-7, H3C11, H3C15, H3Y1, H3Y2, H4C4, HADH, HIF1A, HIF3A, HSDL2, HSP90AA2P, HSP90B1, IKBKB, INVS, KNG1, LTBP1, LTBP2, LUC7L2, MASP1, MASP2, MBL2, NDUFS7, NFKB1, NFKBIA, NOTCH1, ORMDL3, OTOL1, PFKM, PGK1, PKM, PPP1R12A, PROC
- PROS1, PROZ, PTGR1, RCCD1, RPL27A, RPL8, RPS23, RPS6, SFTPA1, SFTPA2, SFTPD, TELO2, THBD, TNKS2, TRPA1, U2AF2